Thermodynamics of the reactions of phosphohydrolase (unclassified) (EC 3.1.4.-), NIST TECRDB

diethyl phosphate(aq) + H2O(l) = monoethyl phosphate(aq) + ethanol(aq)
  Sturtevant J.M.; Gerlt J.A.; Westheimer F.H.; J. Am. Chem. Soc.; 95 8168 (1973). Method: calorimetry. Buffer: Pipes (0.05 mol dm-3).
  - ΔH -20.1 kJ/mol, T 298.15 K, pH 7.3
ethylene phosphate(aq) + H2O(l) = 2-hydroxyethyl phosphate(aq)
  Sturtevant J.M.; Gerlt J.A.; Westheimer F.H.; J. Am. Chem. Soc.; 95 8168 (1973). Method: calorimetry. Buffer: Pipes (0.05 mol dm-3) and Tris (0.05 mol dm-3).
  - ΔH -39.5 kJ/mol, T 298.15 K, pH 7.3
  - ΔH -69.5 kJ/mol, T 298.15 K, pH 7.3
tetramethylene phosphate(aq) + H2O(l) = 4-hydroxybutyl phosphate(aq)
  Sturtevant J.M.; Gerlt J.A.; Westheimer F.H.; J. Am. Chem. Soc.; 95 8168 (1973). Method: calorimetry. Buffer: Pipes (0.05 mol dm-3).
  - ΔH -19.6 kJ/mol, T 298.15 K, pH 7.3
trimethylene phosphate(aq) + H2O(l) = 3-hydroxypropyl phosphate(aq)
  Sturtevant J.M.; Gerlt J.A.; Westheimer F.H.; J. Am. Chem. Soc.; 95 8168 (1973). Method: calorimetry. Buffer: Pipes (0.05 mol dm-3) and Tris (0.05 mol dm-3).
  - ΔH -24.8 kJ/mol, T 298.15 K, pH 7.3
  - ΔH -54.4 kJ/mol, T 298.15 K, pH 7.3
adenosine 3':5'-(cyclic)phosphate(aq) + H2O(l) = adenosine 3'-monophosphate(aq)
  Gerlt J.A.; Westheimer F.H.; Sturtevant J.M.; J. Biol. Chem.; 250 5059 (1975). Method: calorimetry. Buffer: Pipes (0.05 mol dm-3).
  - T 310.15 K, pH 7.2, pMg 3, rating A
  - T 298.15 K, pH 7.3, pMg 3, rating A